Organism: Nostoc punctiforme (strain ATCC 29133 / PCC 73102)

Member: N-acetylmuramic acid 6-phosphate etherase, gene murQ (Npun_R6016), UniProt B2IU18, EC 4.2.1.126
  N-acetyl-D-muramate 6-phosphate + H2O = N-acetyl-D-glucosamine 6-phosphate + (R)-lactate [RHEA:26410]
  Function: Specifically catalyzes the cleavage of the D-lactyl ether substituent of MurNAc 6-phosphate, producing GlcNAc 6-phosphate and D-lactate.
  Evidence for the pathway: by sequence model

Pathway: N-acetylmuramate degradation (amino-sugar metabolism) in Nostoc punctiforme (strain ATCC 29133 / PCC 73102).
